MIXL1 (Mix paired-like homeobox)
Homo sapiens, CollecTRI2

Regulator class: DNA-binding transcription factor
Content: signed links from curated resources and from text mining of abstracts (ExTRI2); counts in brackets are statements of an increase or a decrease

Activated targets (16):
- APLNR (apelin receptor): ExTRI2; PMID 22611158
- BCL2L1 (BCL2 like 1): ExTRI2; PMID 25544748
- CBS (cystathionine beta-synthase): ExTRI2; PMID 35739994
- CDH1 (cadherin 1): ExTRI2; PMID 19038793
- CXCR4 (C-X-C motif chemokine receptor 4): ExTRI2, GOA (2 up, 0 down); PMID 25397866
- FOXA2 (forkhead box A2): ExTRI2; PMID 25397866
- GSC (goosecoid homeobox): ExTRI2, GOA (4 up, 0 down); PMID 19038793, 22164283, 19711456
- HBA1 (hemoglobin subunit alpha 1): GEREDB; PMID 12070013
- KDR (kinase insert domain receptor): ExTRI2, GOA (3 up, 1 down); PMID 22265737, 15673572
- KRT17 (keratin 17): ExTRI2; PMID 34781228
- PDGFRA (platelet derived growth factor receptor alpha): ExTRI2, GOA (3 up, 1 down); PMID 22265737, 22164283
- REL (REL proto-oncogene, NF-kB subunit): ExTRI2; PMID 25544748
- SOX17 (SRY-box transcription factor 17): ExTRI2 (2 up, 0 down); PMID 19038793, 25397866
- TBXT (T-box transcription factor T): GEREDB; PMID 16403910
- TNFAIP6 (TNF alpha induced protein 6): ExTRI2; PMID 15189690
- VCAM1 (vascular cell adhesion molecule 1): ExTRI2; PMID 37446111

Repressed targets (9):
- AGER (advanced glycosylation end-product specific receptor): ExTRI2; PMID 35739934
- CCL2 (C-C motif chemokine ligand 2): ExTRI2; PMID 35739934
- CXCL8 (C-X-C motif chemokine ligand 8): ExTRI2; PMID 35739934
- CYP19A1 (cytochrome P450 family 19 subfamily A member 1): ExTRI2; PMID 34929288
- CYP2E1 (cytochrome P450 family 2 subfamily E member 1): ExTRI2; PMID 37891964
- IGF1R (insulin like growth factor 1 receptor): ExTRI2; PMID 35508302
- IL1B (interleukin 1 beta): ExTRI2; PMID 35739934
- MPST (mercaptopyruvate sulfurtransferase): ExTRI2 (1 up, 1 down); PMID 35739994
- VSIG2 (V-set and immunoglobulin domain containing 2): ExTRI2; PMID 35739994

Targets with no sign in the literature, given a positive sign by the database's default rules (1):
- ALDH7A1 (aldehyde dehydrogenase 7 family member A1): ExTRI2; PMID 6326517
